MetaCyc pathway: (5Z)-dodecenoate biosynthesis I

7 reactions in ModelSEED biochemistry, ordered through shared intermediates.

1. rxn19686 | beta-hydroxydecanoyl thioester dehydrase | (R)-3-Hydroxydecanoyl-[acyl-carrier protein] <=> H2O + Trans-D2-decenoyl-ACPs | EC 4.2.1.60
2. rxn18982 | beta-hydroxydecanoyl thioester dehydrase | Trans-D2-decenoyl-ACPs <=> Cis-delta-3-decenoyl-ACPs | EC 5.3.3.14
3. rxn26005 | RXN0-2141.c | H+ + Malonyl-acyl-carrierprotein- + Cis-delta-3-decenoyl-ACPs <=> CO2 + ACP + a 3-oxo-cis-delta5-dodecenoyl-[acp]
4. rxn26006 | RXN0-2142.c | NADPH + a 3-oxo-cis-delta5-dodecenoyl-[acp] <=> NADP + a 3-hydroxy cis delta5-dodecenoyl-[acp] | EC 1.1.1.100
5. rxn26007 | RXN0-2144.c | a 3-hydroxy cis delta5-dodecenoyl-[acp] <=> H2O + H+ + Trans-D3-cis-D5-dodecenoyl-ACPs | EC 4.2.1.59
6. rxn26008 | RXN0-2145.c | NADPH + Trans-D3-cis-D5-dodecenoyl-ACPs <=> NADP + H+ + Cis-Delta5-dodecenoyl-ACPs | EC 1.3.1.10
7. rxn46627 | unnamed reaction | NAD + H+ + Cis-Delta5-dodecenoyl-ACPs <=> NADH + Trans-D3-cis-D5-dodecenoyl-ACPs

Classes: (5Z)-dodecenoate Biosynthesis; Unsaturated Fatty Acid Biosynthesis; Fatty Acid Biosynthesis; Fatty Acid and Lipid Biosynthesis

Contained in: superpathway of unsaturated fatty acids biosynthesis (E. coli); superpathway of fatty acid biosynthesis I (E. coli); superpathway of fatty acids biosynthesis (E. coli)